EC 2.1.1.87: pyridine N-methyltransferase (BRENDA)
Reaction: S-adenosyl-L-methionine + Pyridine = S-adenosyl-L-homocysteine + N-methylpyridinium
Class: Transferases > Transferring one-carbon groups > Methyltransferases
Synonyms: methyltransferase, pyridine

Damani, L.A.; Shaker, M.S.; Crooks, P.A.; Godin, C.S.; Nwosu, C. N-methylation and quaternization of pyridine in vitro by rabbit lung, liver and kidney N-methyltransferases: an S-adenosyl-L-methionine-dependent reaction (1986), Xenobiotica, 16, 645-650.
Organisms: Oryctolagus cuniculus
Protein: rabbit, strain New Zealand White
Natural substrates and products: S-adenosyl-L-methionine + pyridine -> S-adenosyl-L-homocysteine + N-methylpyridinium
Substrates and products: S-adenosyl-L-methionine + pyridine -> S-adenosyl-L-homocysteine + N-methylpyridinium (N5-methyltetrahydrofolic acid cannot replace S-adenosyl-L-methionine)
Inhibitors (-): endogenous low-molecular-weight substance, enzyme activity increases after dialysis; S-adenosyl-L-homocysteine
Localisation: cytosol (no activity in mitochondria or microsomes)
Source tissue: kidney; liver; lung; no activity in brain
pH optimum: 7.9 (assay at)
Temperature optimum: 37 °C (assay at)
Storage: -20°C, up to a month